Caption: Negative feedback applications. (A) Simple negative feedback to an enzyme to keep concentrations of X2 to Xn and the output nearly constant. (B) Antithetic integral control, which creates perfect adaptation of the output. (C) Feedback for linear signaling from input to output. (D) A specific example of linear signaling using negative feedback, here in the Ras-ERK pathway
Paper: Dynamics and Sensitivity of Signaling Pathways. Michael A. Kochen, et al. Curr Pathobiol Rep. ;10(2):11-22. PMC10035447, F4
Pathway figure: Dynamics and Sensitivity of Signaling Pathways
